# Tulathromycin A
KEGG compound C21788

[Properties]
Formula: C41H79N3O12
Exact mass: 805.5664
Mol weight: 806.08

[Cross-references]
CAS: 217500-96-4
PubChem: 354339131
ChEBI: 182495
